AI4 (SGD:S000007264)
Organism: Saccharomyces cerevisiae S288C
Type: Gene Ontology causal activity model

Annotated activities:
- AI4 has endonuclease activity [direct assay: PMID 7588637]
- AI4 acts in intron homing [mutant phenotype: PMID 2536592]
- AI4 acts in RNA splicing [direct assay: PMID 7588637]
Other statements:
- AI4 (located in mitochondrion) [author statement supported by traceable reference: PMID 7588637]